# T-box(Gly) regulon

Organism: Oenococcus oeni PSU-1
Source: RegPrecise 3
Regulator type: RNA regulatory element
Size: 3 genes in 1 operons
Method: comparative genomics reconstruction; positions are relative to the first gene's start codon

Regulated operons:
Operon glyQ-OEOE_0993-glyS
  Element: TTATAAAGTGTCGCA... at -157 (score 31.5)
  glyQ (OEOE_0992): Glycyl-tRNA synthetase alpha chain (EC 6.1.1.14)
  OEOE_0993: hypothetical protein
  glyS (OEOE_0994): Glycyl-tRNA synthetase beta chain (EC 6.1.1.14)

Biological process: Amino acid metabolism
Effector: Gly-tRNA
Regulator family: RF00230
Regulog: T-box(Gly) - Lactobacillaceae
